superpathway of sulfide oxidation (Starkeya novella)

5 reactions in ModelSEED biochemistry, ordered through shared intermediates.

1. unnamed reaction (rxn43316): H2S => GSH + S-Sulfanylglutathione
2. S-sulfanylglutathione:oxygen oxidoreductase (rxn14050): H2O + O2 + S-Sulfanylglutathione => GSH + H+ + Sulfite. EC 1.13.11.18
3. sulfite oxidase (rxn27263): H2O + Sulfite + 2 Cytochromes-C-Oxidized <=> Sulfate + 3 H+ + 2 Cytochromes-C-Reduced. EC 1.8.2.1
4. S-sulfanylglutathione:oxygen oxidoreductase (rxn41399): O2 + S-Sulfanylglutathione => H+ + GSSO2-
5. unnamed reaction (rxn41401): H2O + GSSO2- => GSH + Sulfite

Classes: Sulfide Oxidation; Chemoautotrophic Energy Metabolism; Sulfur Compound Metabolism; Inorganic Nutrient Metabolism; Generation of Precursor Metabolite and Energy; Degradation/Utilization/Assimilation

Contained in: superpathway of sulfide oxidation (Acidithiobacillus ferrooxidans)

Contains: sulfide oxidation III (persulfide dioxygenase); sulfite oxidation I; sulfur oxidation I (aerobic)